Organism: Mus musculus

Receptors in cell-cell communication lists:
- Fgfr1 (Fibroblast growth factor receptor 1): listed by LIANA mouse consensus

Ligand: Frs3
Protein name: Fibroblast growth factor receptor substrate 3